Pathway: S-adenosyl-L-methionine biosynthesis
Organism: Erwinia tasmaniensis (strain DSM 17950 / CFBP 7177 / CIP 109463 / NCPPB 4357 / Et1/99)

Class: Amino-acid biosynthesis

Sub-pathway: S-adenosyl-L-methionine from L-methionine
Step 1 of 1: S-adenosylmethionine synthase, gene metK (ETA_28260), UniProt B2VF06, EC 2.5.1.6
  L-methionine + ATP + H2O = S-adenosyl-L-methionine + phosphate + diphosphate [RHEA:21080]
  Cofactors: Mg(2+), K(+)
  Location: Cytoplasm
  Evidence for the pathway: by sequence model
